Curated chemical-gene interactions, Comparative Toxicogenomics Database
Organism: Sus scrofa

Interactions in context:
- the compound inhibits the reaction [Cyclophosphamide results in increased expression of BAX mRNA] (PMID 37980972)
- the compound inhibits the reaction [Cyclophosphamide results in decreased expression of BCL2 mRNA] (PMID 37980972)
- the compound inhibits the reaction [Cyclophosphamide results in increased expression of H2AX protein] (PMID 37980972)
- the compound inhibits the reaction [ochratoxin A results in increased expression of HDAC1 mRNA] (PMID 29080797)
- the compound inhibits the reaction [ochratoxin A results in increased expression of HDAC1 protein] (PMID 29080797)
- [the compound co-treated with Cyclophosphamide] results in increased expression of NANOG mRNA (PMID 37980972)
- the compound inhibits the reaction [Cyclophosphamide results in decreased expression of POU5F1 mRNA] (PMID 37980972)
- the compound inhibits the reaction [Cyclophosphamide results in decreased expression of SOD1 mRNA] (PMID 37980972)
- the compound inhibits the reaction [Cyclophosphamide results in decreased expression of SOX2 mRNA] (PMID 37980972)

Effects on cell and tissue processes:
- the compound inhibits the reaction [Cyclophosphamide results in increased apoptotic process], in Embryo, Mammalian, Blastocyst (PMID 37980972)
- the compound inhibits the reaction [ochratoxin A results in increased apoptotic process], in Kidney, Cell Line (PMID 29080797)
- the compound inhibits the reaction [[Cyclophosphamide results in decreased embryo development] which results in decreased blastocyst formation], in Embryo, Mammalian, Blastocyst (PMID 37980972)
- the compound inhibits the reaction [Cyclophosphamide results in decreased histone H4-K12 acetylation], in Embryo, Mammalian (PMID 37980972)
- the compound inhibits the reaction [ochratoxin A results in increased lactate dehydrogenase activity], in Kidney, Cell Line (PMID 29080797)
- the compound inhibits the reaction [ochratoxin A results in increased reactive oxygen species biosynthetic process], in Kidney, Cell Line (PMID 29080797)

Compound: Panobinostat (MeSH D000077767)
